# BetT2 (betT2, PA5291); also called betT2

Organism: Pseudomonas aeruginosa PAO1
Location: Outer Membrane Vesicle
General function: transport, cellular hyperosmotic salinity response, glycine betaine transport
Specific function: transporter activity, amine transmembrane transporter activity, glycine betaine:proton symporter activity

## Reactions
choline[periplasm] + H+[periplasm] => choline[cytosol] + H+[cytosol]

## Gene Ontology
Component: membrane; integral component of membrane
Function: transporter activity; amine transmembrane transporter activity; glycine betaine:proton symporter activity
Process: transport; cellular hyperosmotic salinity response; glycine betaine transport